Menaquinone biosynthesis in Halorhodospira halophila (strain DSM 244 / SL1) (Ectothiorhodospira halophila (strain DSM 244 / SL1))

Class: Quinol/quinone metabolism

Member: 2-succinyl-5-enolpyruvyl-6-hydroxy-3-cyclohexene-1-carboxylate synthase, gene menD (Hhal_1127), UniProt A1WW41, EC 2.2.1.9
  isochorismate + 2-oxoglutarate + H(+) = 5-enolpyruvoyl-6-hydroxy-2-succinyl-cyclohex-3-ene-1-carboxylate + CO2 [RHEA:25593]
  Cofactors: Mg(2+), Mn(2+), thiamine diphosphate
  Evidence for the pathway: by sequence model
